Causal activity model. Organism: Saccharomyces cerevisiae S288C.

Other statements:
- SCY1 (located in mitochondrial matrix) [direct assay: PMID 38126114]

Gene products: SCY1

Model: Scy1p localizes to the mitochondrial matrix